Pathway figure: Structural reorganization of the fungal endoplasmic reticulum upon induction of mycotoxin biosynthesis
Paper: Structural reorganization of the fungal endoplasmic reticulum upon induction of mycotoxin biosynthesis. Marike Johanne Boenisch, et al. Sci Rep. 2017;7:44296. PMC5347122, F1

Caption: The mevalonate pathway enzyme HMG-CoA reductase (Hmr1), and the trichothecene biosynthetic pathway enzymes trichodiene synthase (Tri5), trichodiene oxygenase (Tri4), calonectrin oxygenase (Tri1), as well as Tri14 were tagged at the C-terminus with fluorescent proteins RFP or GFP. Hmr1 catalyzes the synthesis of mevalonate, leading to farnesyl pyrophosphate (FPP), which is utilized by essential metabolic pathways (e.g. biosynthesis of ubiquinone, steroids and terpenes) as well as the trichothecene pathway. After cyclization of FPP by Tri5, oxygenation of the trichodiene product by Tri4 creates the toxic epoxide moiety in isotrichodermol and subsequent pathway intermediates. Further reactions catalyzed by Tri101, Tri11, Tri3, Tri1, and Tri8 generate deoxynivalenol (DON) and 15- acetyldeoxynivalenol (15-ADON). The reason why Tri14 is required for DON synthesis in planta is not known.
